Organism: Homo sapiens (Human)

Sub-pathway: D-ribose 5-phosphate from beta-D-ribopyranose
Step 2 of 2: Ribokinase, gene RBKS, UniProt Q9H477, EC 2.7.1.15
  D-ribose + ATP = D-ribose 5-phosphate + ADP + H(+) [RHEA:13697] PMID:17585908
  Cofactors: Mg(2+)
  Regulation: Activated by a monovalent cation that binds near, but not in, the active site. The most likely occupant of the site in vivo is potassium. Ion binding induces a conformational change that may alter substrate affinity (By similarity). Competitively inhibited by phosphonoacetic acid, etidronate, 2-carboxethylphosphonic acid, N-(phosphonomethyl)glycine, N-(phosphonomethyl)iminodiacetic acid and clodronate (PubMed:17585908).
  Location: Cytoplasm. Nucleus
  Evidence for the pathway: by sequence model

Pathway: D-ribose degradation (carbohydrate metabolism) in Homo sapiens (Human).
